Organism: Prochlorococcus marinus (strain NATL2A)

Sub-pathway: AMP from IMP
Step 1 of 2: Adenylosuccinate synthetase, gene purA (PMN2A_1839), UniProt Q46GR9, EC 6.3.4.4
  IMP + L-aspartate + GTP = N(6)-(1,2-dicarboxyethyl)-AMP + GDP + phosphate + 2 H(+) [RHEA:15753]
  Cofactors: Mg(2+)
  Location: Cytoplasm
  Evidence for the pathway: by sequence model

Pathway: AMP biosynthesis via de novo pathway (purine metabolism) in Prochlorococcus marinus (strain NATL2A).
